Glutamate (made or released through SLC1A3+GLS)
Organism: Homo sapiens

Receptors in cell-cell communication lists:
- GRIA1 (Glutamate receptor 1): listed by CellPhoneDB v5; Signaling by Glutamate; ligand-receptor
- GRIA2 (Glutamate receptor 2): listed by CellPhoneDB v5; Signaling by Glutamate; ligand-receptor
- GRIA3 (Glutamate receptor 3): listed by CellPhoneDB v5; Signaling by Glutamate; ligand-receptor
- GRIA4 (Glutamate receptor 4): listed by CellPhoneDB v5; Signaling by Glutamate; ligand-receptor
- GRIK1 (Glutamate receptor ionotropic, kainate 1): listed by CellPhoneDB v5; Signaling by Glutamate; ligand-receptor
- GRIK1+GRIK4: listed by CellPhoneDB v5; Signaling by Glutamate; ligand-receptor
- GRIK1+GRIK5: listed by CellPhoneDB v5; Signaling by Glutamate; ligand-receptor
- GRIK2 (Glutamate receptor ionotropic, kainate 2): listed by CellPhoneDB v5; Signaling by Glutamate; ligand-receptor
- GRIK2+GRIK4: listed by CellPhoneDB v5; Signaling by Glutamate; ligand-receptor
- GRIK2+GRIK5: listed by CellPhoneDB v5; Signaling by Glutamate; ligand-receptor
- GRIK3 (Glutamate receptor ionotropic, kainate 3): listed by CellPhoneDB v5; Signaling by Glutamate; ligand-receptor
- GRIK3+GRIK4: listed by CellPhoneDB v5; Signaling by Glutamate; ligand-receptor
- GRIK3+GRIK5: listed by CellPhoneDB v5; Signaling by Glutamate; ligand-receptor
- GRIN1+GRIN2A: listed by CellPhoneDB v5; Signaling by Glutamate; ligand-receptor
- GRIN1+GRIN2B: listed by CellPhoneDB v5; Signaling by Glutamate; ligand-receptor
- GRIN1+GRIN2C: listed by CellPhoneDB v5; Signaling by Glutamate; ligand-receptor
- GRIN1+GRIN2D: listed by CellPhoneDB v5; Signaling by Glutamate; ligand-receptor
- GRM1 (Metabotropic glutamate receptor 1): listed by CellPhoneDB v5; Signaling by Glutamate; ligand-receptor
- GRM2 (Metabotropic glutamate receptor 2): listed by CellPhoneDB v5; Signaling by Glutamate; ligand-receptor
- GRM3 (Metabotropic glutamate receptor 3): listed by CellPhoneDB v5; Signaling by Glutamate; ligand-receptor
- GRM4 (Metabotropic glutamate receptor 4): listed by CellPhoneDB v5; Signaling by Glutamate; ligand-receptor
- GRM5 (Metabotropic glutamate receptor 5): listed by CellPhoneDB v5; Signaling by Glutamate; ligand-receptor
- GRM6 (Metabotropic glutamate receptor 6): listed by CellPhoneDB v5; Signaling by Glutamate; ligand-receptor
- GRM7 (Metabotropic glutamate receptor 7): listed by CellPhoneDB v5; Signaling by Glutamate; ligand-receptor
- GRM8 (Metabotropic glutamate receptor 8): listed by CellPhoneDB v5; Signaling by Glutamate; ligand-receptor